Novel YY1-miR-1 Regulatory Circuit in Skeletal Myogenesis Revealed by Genome-Wide Prediction of YY1-miRNA Network
A Novel YY1-miR-1 Regulatory Circuit in Skeletal Myogenesis Revealed by Genome-Wide Prediction of YY1-miRNA Network. Leina Lu, et al. PLoS One. 2012;7(2):e27596. PMC3271076, F8

The model depicts the role of the NF-κB-YY1-miR-1 regulatory circuit in myogenic differentiation. This circuit involves the constitutive activity of NF-κB in myoblasts that regulates YY1 expression which subsequently suppresses miR-1 expression epigenetically and maintains cells in an undifferentiated state. As differentiation is initiated, the down-regulation of the NF-κB-YY1 pathway leads to concomitant up-regulation of miR-1 that in turns further decreases YY1 as well as Pax7 levels to ensure proper differentiation into myotubes. (B) Network visualization depicting YY1-centered circuitry drawn by Cytoscape. Findings from the current studies demonstrate a repression of miR-1, miR-133 and miR-206 by YY1. Together with previous findings, these interactions constitute an YY1-miRNA regulatory network. YY1, Yellow octagon; miRNAs, red diamonds; Experimentally validated miRNA targets, grey circles; red blunted arrows, transcriptional repression; black blunted arrows, post-transcriptional repression.

Possible Homo sapiens genes, matched automatically to the figure's text: YY1, PAX7, HDAC4, HAND2, UTRN, POLA1, CCND2, CDC42, SRF, RHOA
